Relations of Homo sapiens NUDT5 in PathBank, through Pathway Commons
The pairs below are inferred automatically from reactions and complexes. Any citations are for those, not for the pair itself.

NUDT5 catalyses a step that follows the step catalysed by GCLC; GCLM.
NUDT5 catalyses a step that precedes the step catalysed by ASNS; DARS1; ENPP1; EPRS1; NARS1; SEPHS2.